ATP8A2 mutation
KEGG variant 51761v1, Homo sapiens
Type: Loss of function
Gene: ATP8A2  ATPase phospholipid transporting 8A2

Variations
* mutations; OmimVar: 605870

Networks
* Efferocytosis (nt06535)

Diseases
* Cerebellar ataxia, mental retardation (MR), and dysequilibrium syndrome (CAMRQ) (H01204)

References
* Onat OE et al. Missense mutation in the ATPase, aminophospholipid transporter protein ATP8A2 is associated with cerebellar atrophy and quadrupedal locomotion. Eur J Hum Genet 21:281-5 (2013) PMID:22892528
